MNXR136885: 2enoyl-acp isomerase (c12:0)

Reaction: cis-dodec-3-enoyl-acp = trans-Dodec-2-enoyl-[acp]
Not balanced or not checked.
Compounds:
- cis-dodec-3-enoyl-acp (MNXM11101; seedM:cpd16608)
- trans-Dodec-2-enoyl-[acp] (MNXM728708; chebi:10725), C12H21OS*, charge 0, SMILES [*]SC(=O)/C=C/CCCCCCCCC

The same reaction in each source database:
- ModelSEED rxn12308 (2enoyl-acp isomerase (c12:0); C12:0-2ENOYLACP-ISOMERASE-RXN): (2E)-Dodecenoyl-[acp] = cis-dodec-3-enoyl-acp
